Reaction: Dihydroxyacetone + Methylglyoxal + DhaK <-> Enzyme-ligand complex (SABIO-RK)

Escherichia coli: phosphoenolpyruvate---glycerone phosphotransferase (EC 2.7.1.121), dhaK (P76015). Source: Phosphoenolpyruvate- and ATP-dependent dihydroxyacetone kinases: covalent substrate-binding and kinetic mechanism (PMID 15476397).
  - Methylglyoxal + DhaK + Dihydroxyacetone => Enzyme-ligand complex